# BAK1-PEPR2, immune response complex
Organism: Arabidopsis thaliana
Complex Portal accession: CPX-26780
Assembly: Heterodimer

A ligand-activated receptor kinase complex that amplifies plant innate immune responses upon perception of endogenous Pep (plant elicitor peptides) or damage indicators known as DAMPs (danger-associated molecular patterns), leading to activation of defense signalling pathways including ROS (reactive oxygen species) production, MAPK cascades, and defense gene expression.

Properties: PROPEP1 (Q9LV87) triggers the expression of several elicitor peptides (PROSCOOP genes), producing the mature PEP, which in turn binds to the N-terminal domain of PEPR1 (Q9SSL9, CPX-26779) or PEPR2 via a recognition mechanism that is remarkably conserved with the mechanism by which FLS2 (Q9FL28) recognizes flg22, inducing the formation of a PEPR2-BAK1 complex (this complex). Upon Pep perception, PEPR2 dimerizes with BAK1 and trans-phosphorylates it, promoting phosphorylation of BAK1 at Ser602, Thr603, Ser604, and Ser612 residues, a requirement for Pep-induced immune responses and PEPR2 endocytosis. BAK1 concurrently enhances PEPR2 phosphorylation, after which PEPR2 attenuates BAK1 activity, leading to internalization of the PEPR2-BAK1 complex via clathrin-mediated endocytosis and its trafficking to late endosomes/multivesicular bodies for vacuolar degradation.

Gene Ontology: protein serine/threonine kinase activity (GO:0004674); response to wounding (GO:0009611); nucleotide-binding leucine-rich repeat receptor complex (GO:7770053); plasma membrane (GO:0005886)

Components:
BAK1 (BRASSINOSTEROID INSENSITIVE 1-associated receptor kinase 1, UniProt Q94F62), 1 copy
PEPR2 (Leucine-rich repeat receptor-like protein kinase PEPR2, UniProt Q9FZ59), 1 copy

EC: 2.7.11.1
Rhea reactions: RHEA:46608, RHEA:17989
Evidence: biological system reconstruction evidence based on inference from background scientific knowledge used in manual assertion (ECO:0005547)
References: PMID 41345823, PMID 26574534, PMID 32047048, PMID 20018402